Text mining of the figure suggests these Homo sapiens genes: TGFBR1, SMAD4, SMAD2, SMAD3, STAT3
Text mining of the figure suggests these Mus musculus genes: Tgfbr2, Tgfbr1, Smad4, Smad2, Smad3, Stat3

Caption: Schematic depiction of the TGF-β signaling pathway. (A) TGF-β binds to Type I (TGF-β RI) and Type II receptor (TGF-β RII), whereby TGF-β RII phosphorylates and activates TGF-β RI. Transcriptional factors Smad2 and 3 (Smad2/3) are phosphorylated by TGF-β receptors and associated with Smad4. Activated Smad complexes translocate into the nucleus and regulate target gene transcription. (B) lncRNA-ATB and TINC are induced by TGF-β. The downstream molecules regulated by these lncRNAs are depicted. P: phosphorylation.
Paper: Long Non-Coding RNAs as Mediators of Tumor Microenvironment and Liver Cancer Cell Communication. Yang-Hsiang Lin, et al. Int J Mol Sci. 2018 Dec;19(12):3742. PMC6321423, F3
Pathway figure: Schematic depiction of the TGFB signaling pathway
